Pathway figure: Perspectives on Precision Medicine in Chronic Lymphocytic Leukemia: Targeting Recurrent Mutations—NOTCH1, SF3B1, MYD88, BIRC3
Paper: Perspectives on Precision Medicine in Chronic Lymphocytic Leukemia: Targeting Recurrent Mutations—NOTCH1, SF3B1, MYD88, BIRC3. Maciej Putowski, et al. J Clin Med. 2021 Aug;10(16):3735. PMC8396993, F1
Candidate Homo sapiens genes, from OCR of the figure and alias matching: DLL3, DLL4, JAG2, ADAM10, MYC, CDKN1A, NRARP

Caption: NOTCH1 signaling pathway and potential inhibitory strategies.
